sinapoyl-beta-D-glucose:anthocyanin sinapoyltransferase
Rhea reaction RHEA:35579

Enzyme classification: EC 2.3.1.n12, sinapoyl-beta-D-glucose:anthocyanin sinapoyltransferase
Equation: anthocyanin A8 + 1-O-(trans-sinapoyl)-beta-D-glucose = anthocyanin A11 + D-glucose
Participants:
- anthocyanin A8 [cyanidin 3-O-[6-O-(4-O-β-D-glucosyl-p-coumaroyl)-2-O-(β-D-xylosyl)-β-D-glucosyl]-5-O-(6-O-malonyl-β-D-glucoside)(1−)]: CHEBI:72650; formula C50H55O30, charge -1; SMILES O=C([O-])CC(=O)OC[C@H]1O[C@@H](Oc2cc([O-])cc3[o+]c(-c4ccc(O)c(O)c4)c(O[C@@H]4O[C@H](COC(=O)/C=C/c5ccc(O[C@@H]6O[C@H](CO)[C@@H](O)[C@H](O)[C@H]6O)cc5)[C@@H](O)[C@H](O)[C@H]4O[C@@H]4OC[C@@H](O)[C@H](O)[C@H]4O)cc23)[C@H](O)[C@@H](O)[C@@H]1O
- 1-O-(trans-sinapoyl)-beta-D-glucose [1-O-sinapoyl-β-D-glucose]: CHEBI:16546; formula C17H22O10, charge 0; SMILES COc1cc(/C=C/C(=O)O[C@@H]2O[C@H](CO)[C@@H](O)[C@H](O)[C@H]2O)cc(OC)c1O
- anthocyanin A11 [cyanidin 3-O-[6-O-(4-O-β-D-glucosyl-p-coumaroyl)-2-O-(2-O-sinapoyl-β-D-xylosyl)-β-D-glucosyl]-5-O-(6-O-malonyl-β-D-glucoside)(1−)]: CHEBI:72649; formula C61H65O34, charge -1; SMILES COc1cc(/C=C/C(=O)O[C@H]2[C@H](O[C@H]3[C@H](Oc4cc5c(O[C@@H]6O[C@H](COC(=O)CC(=O)[O-])[C@@H](O)[C@H](O)[C@H]6O)cc([O-])cc5[o+]c4-c4ccc(O)c(O)c4)O[C@H](COC(=O)/C=C/c4ccc(O[C@@H]5O[C@H](CO)[C@@H](O)[C@H](O)[C@H]5O)cc4)[C@@H](O)[C@@H]3O)OC[C@@H](O)[C@@H]2O)cc(OC)c1O
- D-glucose [D-glucopyranose]: CHEBI:4167; formula C6H12O6, charge 0; SMILES OC[C@H]1OC(O)[C@H](O)[C@@H](O)[C@@H]1O
Reaction SMILES (left to right): O=C([O-])CC(=O)OC[C@H]1O[C@@H](OC2=CC([O-])=CC3=C2C=C(O[C@@H]2O[C@H](COC(=O)/C=C/C4=CC=C(O[C@@H]5O[C@H](CO)[C@@H](O)[C@H](O)[C@H]5O)C=C4)[C@@H](O)[C@H](O)[C@H]2O[C@@H]2OC[C@@H](O)[C@H](O)[C@H]2O)C(C2=CC(O)=C(O)C=C2)=[O+]3)[C@H](O)[C@@H](O)[C@@H]1O.COC1=CC(/C=C/C(=O)O[C@@H]2O[C@H](CO)[C@@H](O)[C@H](O)[C@H]2O)=CC(OC)=C1O>>COC1=CC(/C=C/C(=O)O[C@H]2[C@H](O[C@H]3[C@H](OC4=CC5=C(C=C([O-])C=C5O[C@@H]5O[C@H](COC(=O)CC(=O)[O-])[C@@H](O)[C@H](O)[C@H]5O)[O+]=C4C4=CC(O)=C(O)C=C4)O[C@H](COC(=O)/C=C/C4=CC=C(O[C@@H]5O[C@H](CO)[C@@H](O)[C@H](O)[C@H]5O)C=C4)[C@@H](O)[C@@H]3O)OC[C@@H](O)[C@@H]2O)=CC(OC)=C1O.OC[C@H]1OC(O)[C@H](O)[C@@H](O)[C@@H]1O
Status: approved, chemically balanced.
Cross-references: MetaCyc RXN-14355

Literature: PMID:17600138
